ROS detoxification in Lactiplantibacillus plantarum
Subsystem of Ankrah2021 - Genome scale metabolic model of Drosophila gut microbe Lactobacillus plantarum (BioModels MODEL2002040006), a genome-scale metabolic model of Lactiplantibacillus plantarum. It holds 1 reaction and 1 gene.

- 2 Hydrogen peroxide -> 2 H2O + O2 in the cytoplasm. Catalase (EC 1.11.1.6), encoded by LpDm1_0980. Closed in the default model.